Metabolism of xenobiotics by cytochrome P450 in Acinetobacter baumannii ATCC 19606 = CIP 70.34 = JCM 6841
Subsystem of Curated model of A. baumannii ATCC 19606 (BioModels MODEL2406250008), a genome-scale metabolic model of Acinetobacter baumannii ATCC 19606 = CIP 70.34 = JCM 6841. It holds 19 reactions and 9 genes.

reaction | equation | compartment | EC | gene rule | PMID
R07002: (1R)-hydroxy-(2R)-glutathionyl-1,2-dihydronaphthalene glutathione-lyase (epoxide-forming) | Glutathione + (1R,2S)-Naphthalene 1,2-oxide <-> (1R)-Hydroxy-(2R)-glutathionyl-1,2-dihydronaphthalene | cytoplasm | 2.5.1.18 | PROKKA_03448 and PROKKA_02555 and PROKKA_01358 and PROKKA_00724 and PROKKA_00549 and PROKKA_00967 and PROKKA_01742 and PROKKA_03186 and PROKKA_03454 | -
R07003: (1R)-glutathionyl-(2R)-hydroxy-1,2-dihydronaphthalene glutathione-lyase (epoxide-forming) | Glutathione + (1S,2R)-Naphthalene 1,2-oxide <-> (1R)-Glutathionyl-(2R)-hydroxy-1,2-dihydronaphthalene | cytoplasm | 2.5.1.18 | PROKKA_03448 and PROKKA_02555 and PROKKA_01358 and PROKKA_00724 and PROKKA_00549 and PROKKA_00967 and PROKKA_01742 and PROKKA_03186 and PROKKA_03454 | -
R07004: (1S)-hydroxy-(2S)-glutathionyl-1,2-dihydronaphthalene glutathione-lyase (epoxide-forming) | Glutathione + (1S,2R)-Naphthalene 1,2-oxide <-> (1S)-Hydroxy-(2S)-glutathionyl-1,2-dihydronaphthalene | cytoplasm | 2.5.1.18 | PROKKA_03448 and PROKKA_02555 and PROKKA_01358 and PROKKA_00724 and PROKKA_00549 and PROKKA_00967 and PROKKA_01742 and PROKKA_03186 and PROKKA_03454 | -
R07023: 1-nitro-7-hydroxy-8-glutathionyl-7,8-dihydronaphthalene glutathione-lyase (epoxide-forming) | Glutathione + 1-Nitronaphthalene-7,8-oxide <-> 1-Nitro-7-hydroxy-8-glutathionyl-7,8-dihydronaphthalene | cytoplasm | 2.5.1.18 | PROKKA_03448 and PROKKA_02555 and PROKKA_01358 and PROKKA_00724 and PROKKA_00549 and PROKKA_00967 and PROKKA_01742 and PROKKA_03186 and PROKKA_03454 | -
R07024: 1-nitro-7-glutathionyl-8-hydroxy-7,8-dihydronaphthalene glutathione-lyase (epoxide-forming) | Glutathione + 1-Nitronaphthalene-7,8-oxide <-> 1-Nitro-7-glutathionyl-8-hydroxy-7,8-dihydronaphthalene | cytoplasm | 2.5.1.18 | PROKKA_03448 and PROKKA_02555 and PROKKA_01358 and PROKKA_00724 and PROKKA_00549 and PROKKA_00967 and PROKKA_01742 and PROKKA_03186 and PROKKA_03454 | -
R07025: 1-nitro-5-hydroxy-6-glutathionyl-5,6-dihydronaphthalene glutathione-lyase (epoxide-forming) | Glutathione + 1-Nitronaphthalene-5,6-oxide <-> 1-Nitro-5-hydroxy-6-glutathionyl-5,6-dihydronaphthalene | cytoplasm | 2.5.1.18 | PROKKA_03448 and PROKKA_02555 and PROKKA_01358 and PROKKA_00724 and PROKKA_00549 and PROKKA_00967 and PROKKA_01742 and PROKKA_03186 and PROKKA_03454 | -
R07026: 1-nitro-5-glutathionyl-6-hydroxy-5,6-dihydronaphthalene glutathione-lyase (epoxide-forming) | Glutathione + 1-Nitronaphthalene-5,6-oxide <-> 1-Nitro-5-glutathionyl-6-hydroxy-5,6-dihydronaphthalene | cytoplasm | 2.5.1.18 | PROKKA_03448 and PROKKA_02555 and PROKKA_01358 and PROKKA_00724 and PROKKA_00549 and PROKKA_00967 and PROKKA_01742 and PROKKA_03186 and PROKKA_03454 | -
R07069: 3,4-dihydro-3-hydroxy-4-S-glutathionyl bromobenzene glutathione-lyase (epoxide-forming) | Glutathione + Bromobenzene-3,4-oxide <-> 3,4-Dihydro-3-hydroxy-4-S-glutathionyl bromobenzene | cytoplasm | 2.5.1.18 | PROKKA_03448 and PROKKA_02555 and PROKKA_01358 and PROKKA_00724 and PROKKA_00549 and PROKKA_00967 and PROKKA_01742 and PROKKA_03186 and PROKKA_03454 | -
R07070: 2,3-dihydro-2-S-glutathionyl-3-hydroxy bromobenzene glutathione-lyase (epoxide-forming) | Glutathione + Bromobenzene-2,3-oxide <-> 2,3-Dihydro-2-S-glutathionyl-3-hydroxy bromobenzene | cytoplasm | 2.5.1.18 | PROKKA_03448 and PROKKA_02555 and PROKKA_01358 and PROKKA_00724 and PROKKA_00549 and PROKKA_00967 and PROKKA_01742 and PROKKA_03186 and PROKKA_03454 | -
R07083: 4,5-dihydro-4-hydroxy-5-S-glutathionyl-benzo[a]pyrene glutathione-lyase (epoxide-forming) | Glutathione + Benzo[a]pyrene-4,5-oxide <-> 4,5-Dihydro-4-hydroxy-5-S-glutathionyl-benzo[a]pyrene | cytoplasm | 2.5.1.18 | PROKKA_03448 and PROKKA_02555 and PROKKA_01358 and PROKKA_00724 and PROKKA_00549 and PROKKA_00967 and PROKKA_01742 and PROKKA_03186 and PROKKA_03454 | -
R07084: 7,8-dihydro-7-hydroxy-8-S-glutathionyl-benzo[a]pyrene hydrolase | Glutathione + Benzo[a]pyrene-7,8-diol <-> H2O + 7,8-Dihydro-7-hydroxy-8-S-glutathionyl-benzo[a]pyrene | cytoplasm | 2.5.1.18 | PROKKA_03448 and PROKKA_02555 and PROKKA_01358 and PROKKA_00724 and PROKKA_00549 and PROKKA_00967 and PROKKA_01742 and PROKKA_03186 and PROKKA_03454 | -
R07091: S-(2,2-dichloro-1-hydroxy)ethyl-glutathione 2,2-dichloroacetaldehyde-lyase (glutathione-forming) | Glutathione + 2,2-Dichloroacetaldehyde <-> S-(2,2-Dichloro-1-hydroxy)ethyl glutathione | cytoplasm | 2.5.1.18 | PROKKA_03448 and PROKKA_02555 and PROKKA_01358 and PROKKA_00724 and PROKKA_00549 and PROKKA_00967 and PROKKA_01742 and PROKKA_03186 and PROKKA_03454 | -
R07092: 1,1-dichloroethylene-epoxide:glutathione S-(chloroepoxyethyl)transferase [2-(S-glutathionyl)acetyl-chloride-forming] | Glutathione + 1,1-Dichloroethylene epoxide <-> Hydrochloric acid + 2-(S-Glutathionyl)acetyl chloride | cytoplasm | 2.5.1.18 | PROKKA_03448 and PROKKA_02555 and PROKKA_01358 and PROKKA_00724 and PROKKA_00549 and PROKKA_00967 and PROKKA_01742 and PROKKA_03186 and PROKKA_03454 | -
R07093: chloroacetyl-chloride:glutathione S-chloroacetyltransferase | Glutathione + Chloroacetyl chloride <-> Hydrochloric acid + S-(2-Chloroacetyl)glutathione | cytoplasm | 2.5.1.18 | PROKKA_03448 and PROKKA_02555 and PROKKA_01358 and PROKKA_00724 and PROKKA_00549 and PROKKA_00967 and PROKKA_01742 and PROKKA_03186 and PROKKA_03454 | -
R07094: 2-(S-glutathionyl)acetyl-chloride:glutathione 2-(S-glutathionyl)acetyltransferase | Glutathione + 2-(S-Glutathionyl)acetyl chloride <-> Hydrochloric acid + 2-(S-Glutathionyl)acetyl glutathione | cytoplasm | 2.5.1.18 | PROKKA_03448 and PROKKA_02555 and PROKKA_01358 and PROKKA_00724 and PROKKA_00549 and PROKKA_00967 and PROKKA_01742 and PROKKA_03186 and PROKKA_03454 | -
R07100: trichloroethene:glutathione S-(1,2-dichlorovinyl)transferase | Glutathione + Trichloroethene <-> Hydrochloric acid + S-(1,2-Dichlorovinyl)glutathione | cytoplasm | 2.5.1.18 | PROKKA_03448 and PROKKA_02555 and PROKKA_01358 and PROKKA_00724 and PROKKA_00549 and PROKKA_00967 and PROKKA_01742 and PROKKA_03186 and PROKKA_03454 | -
R07113: 1,2-dibromoethane:glutathione ethylenetransferase (episulfonium-forming) | Glutathione + H+ + 1,2-Dibromoethane <-> 2 Hydrobromic acid + Glutathione episulfonium ion | cytoplasm | 2.5.1.18 | PROKKA_03448 and PROKKA_02555 and PROKKA_01358 and PROKKA_00724 and PROKKA_00549 and PROKKA_00967 and PROKKA_01742 and PROKKA_03186 and PROKKA_03454 | -
R07116: 2-bromoacetaldehyde:glutathione S-(formylmethyl)transferase | Glutathione + 2-Bromoacetaldehyde <-> Hydrobromic acid + S-(Formylmethyl)glutathione | cytoplasm | 2.5.1.18 | PROKKA_03448 and PROKKA_02555 and PROKKA_01358 and PROKKA_00724 and PROKKA_00549 and PROKKA_00967 and PROKKA_01742 and PROKKA_03186 and PROKKA_03454 | -
R09409: glutathione-S-transferase | Glutathione + Aflatoxin B1-exo-8,9-epoxide <-> Aflatoxin B1exo-8,9-epoxide-GSH | cytoplasm | 2.5.1.18 | PROKKA_03448 and PROKKA_02555 and PROKKA_01358 and PROKKA_00724 and PROKKA_00549 and PROKKA_00967 and PROKKA_01742 and PROKKA_03186 and PROKKA_03454 | -

Genes: PROKKA_03448, PROKKA_02555, PROKKA_01358, PROKKA_00724, PROKKA_00549, PROKKA_00967, PROKKA_01742, PROKKA_03186, PROKKA_03454